Enzyme: MTOR
Species: Saccharomyces cerevisiae
Database: iPTMnet
Note: the organism is that of the substrates

Substrates (phosphorylation sites) (1):
- STM1 (Stm1p): S32 (UniProt); S41 (UniProt); S45 (UniProt); S55 (UniProt); S73 (UniProt); T181 (UniProt); T218 (UniProt); PMID 36691768
